conserved hypothetical protein (PA0054); also called yjiI

Organism: Pseudomonas aeruginosa PAO1
Location: Unknown
General function: tRNA splicing, via endonucleolytic cleavage and ligation
Specific function: transferase activity, transferring phosphorus-containing groups, phosphotransferase activity, alcohol group as acceptor

Gene Ontology
Function: transferase activity, transferring phosphorus-containing groups; phosphotransferase activity, alcohol group as acceptor
Process: tRNA splicing, via endonucleolytic cleavage and ligation